A compound

[Properties]
  Formula: C24H48O2
  Exact mass: 368.3654
  Mol weight: 368.64

[Reactions]
  Tetracosanoyl-CoA + H2O <=> CoA + this compound (R08185, EC 3.1.2.-)

[Pathways]
  Biosynthesis of unsaturated fatty acids (map01040)

[Classification]
  Compounds with biological roles > Lipids > Fatty acids > Saturated fatty acids
  Lipids > FA  Fatty acyls > FA01 Fatty Acids and Conjugates > FA0101 Straight chain fatty acids

Name of this compound: Tetracosanoic acid
KEGG compound C08320
Also called: Lignoceric acid

[Cross-references]
  CAS: 557-59-5
  PubChem: 10518
  LIPIDMAPS: LMFA01010024
  KNApSAcK: C00001223
  PDB-CCD: BZV[PDBj]
  NIKKAJI: J11.350F
